Particulate Matter (part 7 of 42)
Mus musculus, Comparative Toxicogenomics Database, MeSH D052638

- [Particulate Matter results in increased abundance of Nitrates] which results in increased expression of CD81 mRNA (PMID 35964746)
- [Air Pollutants results in increased abundance of Particulate Matter] which results in increased expression of CD83 mRNA (PMID 36008994)
- [Air Pollutants results in increased abundance of Particulate Matter] which results in increased expression of CD84 mRNA (PMID 32579111)
- [Particulate Matter results in increased abundance of Nitrates] which results in increased expression of CD84 mRNA (PMID 35964746)
- [Air Pollutants results in increased abundance of Particulate Matter] which results in decreased expression of CD86 mRNA (PMID 29883952)
- Particulate Matter analog inhibits the reaction [Lipopolysaccharides results in increased expression of CD86 protein] (PMID 16890772)
- [Air Pollutants results in increased abundance of Particulate Matter] which results in increased expression of CD8B1 mRNA (PMID 34416640)
- [Particulate Matter results in increased abundance of Nitrates] which results in increased expression of CD9 mRNA (PMID 35964746)
- [Vehicle Emissions results in increased abundance of Particulate Matter] which results in decreased expression of CD9 mRNA (PMID 31568751)
- [CD93 gene mutant form affects the susceptibility to Particulate Matter] which results in decreased expression of CD93 mRNA (PMID 21222557, 21222557)
- [Particulate Matter results in increased abundance of Nitrates] which results in increased expression of CDADC1 mRNA (PMID 35964746)
- [Particulate Matter results in increased abundance of Nitrates] which results in increased expression of CDC16 mRNA (PMID 35964746)
- [Air Pollutants results in increased abundance of Particulate Matter] which results in decreased expression of CDC20 mRNA (PMID 36008994)
- [Air Pollutants results in increased abundance of Particulate Matter] which results in increased expression of CDC20 mRNA (PMID 34356074)
- [Air Pollutants results in increased abundance of Particulate Matter] which results in decreased expression of CDC25C mRNA (PMID 36008994)
- [Particulate Matter results in increased abundance of Nitrates] which results in increased expression of CDC37 mRNA (PMID 35964746)
- [Particulate Matter results in increased abundance of Nitrates] which results in increased expression of CDC42 mRNA (PMID 35964746)
- [Air Pollutants results in increased abundance of Particulate Matter] which results in increased expression of CDC42BPB mRNA (PMID 32579111)
- [Particulate Matter results in increased abundance of Nitrates] which results in increased expression of CDC42EP5 mRNA (PMID 35964746)
- [Particulate Matter results in increased abundance of Nitrates] which results in increased expression of CDC5L mRNA (PMID 35964746)
- [Air Pollutants results in increased abundance of Particulate Matter] which results in decreased expression of CDC6 mRNA (PMID 36008994)
- [Air Pollutants results in increased abundance of Particulate Matter] which results in decreased expression of CDCA2 mRNA (PMID 36008994)
- [Air Pollutants results in increased abundance of Particulate Matter] which results in decreased expression of CDCA3 mRNA (PMID 36008994)
- [Particulate Matter results in increased abundance of Nitrates] which results in increased expression of CDCA4 mRNA (PMID 35964746)
- [Air Pollutants results in increased abundance of Particulate Matter] which results in decreased expression of CDCA7L mRNA (PMID 36008994)
- [Air Pollutants results in increased abundance of Particulate Matter] which results in decreased expression of CDH1 protein (PMID 33780121)
- [asarum oil results in increased abundance of Oils, Volatile] inhibits the reaction [[Ovalbumin co-treated with Particulate Matter] results in decreased expression of CDH1 protein] (PMID 35335934)
- Berberine inhibits the reaction [Particulate Matter results in decreased expression of CDH1 mRNA] (PMID 37839514)
- Dexamethasone inhibits the reaction [[Ovalbumin co-treated with Particulate Matter] results in decreased expression of CDH1 protein] (PMID 35335934)
- [Ovalbumin co-treated with Particulate Matter] results in decreased expression of CDH1 protein (PMID 35335934)
- Particulate Matter promotes the reaction [METTL3 protein results in increased metabolism of CDH1 mRNA] (PMID 34735003)
- shikonin inhibits the reaction [[Tobacco Smoke Pollution results in increased abundance of Particulate Matter] which results in decreased expression of CDH1 protein] (PMID 35787437)
- [Tobacco Smoke Pollution results in increased abundance of Particulate Matter] which results in decreased expression of CDH1 protein (PMID 35787437)
- [Air Pollutants results in increased abundance of Particulate Matter] which results in increased expression of CDH13 mRNA (PMID 32579111)
- [Air Pollutants results in increased abundance of Particulate Matter] which results in increased expression of CDH16 mRNA (PMID 29883952)
- [Air Pollutants results in increased abundance of Particulate Matter] which results in increased expression of CDH2 protein (PMID 33780121)
- [asarum oil results in increased abundance of Oils, Volatile] inhibits the reaction [[Ovalbumin co-treated with Particulate Matter] results in increased expression of CDH2 protein] (PMID 35335934)
- Dexamethasone inhibits the reaction [[Ovalbumin co-treated with Particulate Matter] results in increased expression of CDH2 protein] (PMID 35335934)
- [Ovalbumin co-treated with Particulate Matter] results in increased expression of CDH2 protein (PMID 35335934)
- shikonin inhibits the reaction [[Tobacco Smoke Pollution results in increased abundance of Particulate Matter] which results in increased expression of CDH2 protein] (PMID 35787437)
- [Tobacco Smoke Pollution results in increased abundance of Particulate Matter] which results in increased expression of CDH2 protein (PMID 35787437)
- [Air Pollutants results in increased abundance of Particulate Matter] which affects the expression of CDH26 mRNA (PMID 32636363)
- [Air Pollutants results in increased abundance of Particulate Matter] which results in increased expression of CDH4 mRNA (PMID 32579111)
- [Air Pollutants results in increased abundance of Particulate Matter] which results in increased expression of CDH5 mRNA (PMID 29883952)
- [Air Pollutants results in increased abundance of Particulate Matter] which results in decreased expression of CDK1 mRNA (PMID 36008994, 38705039)
- [Particulate Matter results in increased abundance of Nitrates] which results in increased expression of CDK11B mRNA (PMID 35964746)
- [Air Pollutants results in increased abundance of Particulate Matter] which results in increased expression of CDK18 mRNA (PMID 32579111)
- [Particulate Matter results in increased abundance of Nitrates] which results in increased expression of CDK2AP2 mRNA (PMID 35964746)
- [Particulate Matter results in increased abundance of Nitrates] which results in increased expression of CDK4 mRNA (PMID 35964746)
- [Air Pollutants results in increased abundance of Particulate Matter] which results in decreased expression of CDK5R1 mRNA (PMID 39002939)
- [Air Pollutants results in increased abundance of Particulate Matter] which results in increased expression of CDK5R2 mRNA (PMID 32579111)
- [Air Pollutants results in increased abundance of Particulate Matter] which results in increased expression of CDK6 mRNA (PMID 36008994)
- [Particulate Matter results in increased abundance of Nitrates] which results in increased expression of CDK9 mRNA (PMID 35964746)
- [Air Pollutants results in increased abundance of Particulate Matter] which results in decreased expression of CDKL2 mRNA (PMID 29883952)
- [Air Pollutants results in increased abundance of Particulate Matter] which results in increased expression of CDKL5 mRNA (PMID 39180775)
- [Air Pollutants results in increased abundance of Particulate Matter] which results in increased expression of CDKN1B mRNA (PMID 32579111)
- [Air Pollutants results in increased abundance of Particulate Matter] which results in decreased expression of CDKN1C mRNA (PMID 29883952)
- Acetylcysteine inhibits the reaction [[Vehicle Emissions results in increased abundance of Particulate Matter] which results in increased expression of CDKN2A protein] (PMID 31551408)
- Azacitidine inhibits the reaction [Particulate Matter results in increased methylation of CDKN2A promoter] (PMID 22355787)
- mito-carboxy proxyl inhibits the reaction [Particulate Matter results in increased methylation of CDKN2A promoter] (PMID 22355787)
- pyrazolanthrone inhibits the reaction [Particulate Matter results in increased methylation of CDKN2A promoter] (PMID 22355787)
- [Vehicle Emissions results in increased abundance of Particulate Matter] which results in increased expression of CDKN2A protein (PMID 31551408)
- [Particulate Matter results in increased abundance of Nitrates] which results in increased expression of CDKN2AIPNL mRNA (PMID 35964746)
- [Air Pollutants results in increased abundance of Particulate Matter] which results in decreased expression of CDKN2C mRNA (PMID 36008994)
- [Air Pollutants results in increased abundance of Particulate Matter] which results in decreased expression of CDKN3 mRNA (PMID 36008994)
- [Air Pollutants results in increased abundance of Particulate Matter] which results in increased expression of CDR2 mRNA (PMID 34356074)
- [Particulate Matter co-treated with Endotoxins] affects the localization of CEBPB protein (PMID 11991888)
- [Air Pollutants results in increased abundance of Particulate Matter] which affects the expression of CEBPD mRNA (PMID 32636363)
- [Air Pollutants results in increased abundance of Particulate Matter] which results in increased expression of CEBPZOS mRNA (PMID 32579111)
- [Air Pollutants results in increased abundance of Particulate Matter] which results in increased expression of CELF1 mRNA (PMID 32579111)
- [Particulate Matter results in increased abundance of Nitrates] which results in increased expression of CELF1 mRNA (PMID 35964746)
- [Air Pollutants results in increased abundance of Particulate Matter] which results in increased expression of CELF3 mRNA (PMID 32579111)
- [Air Pollutants results in increased abundance of Particulate Matter] which results in increased expression of CELF5 mRNA (PMID 32579111)
- [Air Pollutants results in increased abundance of Particulate Matter] which results in increased expression of CELSR2 mRNA (PMID 32579111)
- [Air Pollutants results in increased abundance of Particulate Matter] which results in increased expression of CELSR3 mRNA (PMID 32579111)
- [Air Pollutants results in increased abundance of Particulate Matter] which results in decreased expression of CENPA mRNA (PMID 36008994)
- [Air Pollutants results in increased abundance of Particulate Matter] which results in increased expression of CENPB mRNA (PMID 29883952)
- [Particulate Matter results in increased abundance of Nitrates] which results in increased expression of CENPB mRNA (PMID 35964746)
- [Air Pollutants results in increased abundance of Particulate Matter] which results in decreased expression of CENPE mRNA (PMID 36008994)
- [Air Pollutants results in increased abundance of Particulate Matter] which results in decreased expression of CENPF mRNA (PMID 36008994)
- [Air Pollutants results in increased abundance of Particulate Matter] which results in decreased expression of CENPH mRNA (PMID 36008994)
- [Air Pollutants results in increased abundance of Particulate Matter] which results in decreased expression of CENPI mRNA (PMID 36008994)
- [Air Pollutants results in increased abundance of Particulate Matter] which results in decreased expression of CENPK mRNA (PMID 36008994)
- [Air Pollutants results in increased abundance of Particulate Matter] which results in decreased expression of CENPM mRNA (PMID 36008994)
- [Air Pollutants results in increased abundance of Particulate Matter] which results in decreased expression of CENPN mRNA (PMID 36008994)
- [Air Pollutants results in increased abundance of Particulate Matter] which results in decreased expression of CENPP mRNA (PMID 36008994)
- [Air Pollutants results in increased abundance of Particulate Matter] which results in decreased expression of CENPU mRNA (PMID 36008994)
- [Particulate Matter results in increased abundance of Nitrates] which results in increased expression of CENPX mRNA (PMID 35964746)
- [Air Pollutants results in increased abundance of Particulate Matter] which results in decreased expression of CEP112OS1 mRNA (PMID 29883952)
- [Air Pollutants results in increased abundance of Particulate Matter] which results in increased expression of CEP131 mRNA (PMID 32579111)
- [Air Pollutants results in increased abundance of Particulate Matter] which results in increased expression of CEP164 mRNA (PMID 32579111)
- [Air Pollutants results in increased abundance of Particulate Matter] which results in increased expression of CEP170B mRNA (PMID 32579111)
- [Air Pollutants results in increased abundance of Particulate Matter] which results in decreased expression of CEP19 mRNA (PMID 29883952)
- [Air Pollutants results in increased abundance of Particulate Matter] which affects the expression of CEP20 mRNA (PMID 29883952)
- [Particulate Matter results in increased abundance of Nitrates] which results in increased expression of CEP20 mRNA (PMID 35964746)
- [Air Pollutants results in increased abundance of Particulate Matter] which results in increased expression of CEP250 mRNA (PMID 32579111)
- [Air Pollutants results in increased abundance of Particulate Matter] which results in decreased expression of CEP55 mRNA (PMID 36008994)
- [Particulate Matter results in increased abundance of Nitrates] which results in increased expression of CEP85 mRNA (PMID 35964746)
- [Air Pollutants results in increased abundance of Particulate Matter] which results in decreased expression of CERK mRNA (PMID 36008994)
- [Particulate Matter results in increased abundance of Nitrates] which results in increased expression of CERK mRNA (PMID 35964746)
- [Air Pollutants results in increased abundance of Particulate Matter] which results in increased expression of CERS1 mRNA (PMID 32579111)
- [fumonisin B1 co-treated with Particulate Matter] results in increased expression of CERS2 mRNA (PMID 27376354)
- [Particulate Matter results in increased abundance of Nitrates] which results in increased expression of CERT1 mRNA (PMID 35964746)
- [Air Pollutants results in increased abundance of Particulate Matter] which results in increased expression of CETN2 mRNA (PMID 32579111)
- [Particulate Matter results in increased abundance of Nitrates] which results in increased expression of CETN2 mRNA (PMID 35964746)
- [Particulate Matter results in increased abundance of Nitrates] which results in increased expression of CFAP298 mRNA (PMID 35964746)
- [Particulate Matter results in increased abundance of Nitrates] which results in increased expression of CFAP68 mRNA (PMID 35964746)
- [Air Pollutants results in increased abundance of Particulate Matter] which results in increased expression of CFAP73 mRNA (PMID 29883952)
- [Air Pollutants results in increased abundance of Particulate Matter] which results in increased expression of CFB mRNA (PMID 30682754)
- [CFD gene mutant form affects the susceptibility to Particulate Matter] which results in decreased expression of CFD mRNA (PMID 21222557, 21222557)
- [Vehicle Emissions results in increased abundance of Particulate Matter] which results in increased expression of CFD mRNA (PMID 34609516)
- [Particulate Matter results in increased abundance of Nitrates] which results in increased expression of CFDP1 mRNA (PMID 35964746)
- [Air Pollutants results in increased abundance of Particulate Matter] which results in increased expression of CFI mRNA (PMID 29883952)
- [Particulate Matter results in increased abundance of Nitrates] which results in increased expression of CFL1 mRNA (PMID 35964746)
- [Particulate Matter co-treated with Antigens, Dermatophagoides] results in increased expression of CFP mRNA (PMID 34051097)
- [Particulate Matter results in increased abundance of Nitrates] which results in increased expression of CFP mRNA (PMID 35964746)
- [Air Pollutants results in increased abundance of Particulate Matter] which results in increased expression of CFTR mRNA (PMID 32579111)
- naringin inhibits the reaction [[Vehicle Emissions results in increased abundance of Particulate Matter] which results in decreased expression of CFTR mRNA] (PMID 31301536)
- naringin inhibits the reaction [[Vehicle Emissions results in increased abundance of Particulate Matter] which results in decreased expression of CFTR protein] (PMID 31301536)
- Roflumilast inhibits the reaction [[Vehicle Emissions results in increased abundance of Particulate Matter] which results in decreased expression of CFTR mRNA] (PMID 31301536)
- Roflumilast inhibits the reaction [[Vehicle Emissions results in increased abundance of Particulate Matter] which results in decreased expression of CFTR protein] (PMID 31301536)
- [Vehicle Emissions results in increased abundance of Particulate Matter] which results in decreased expression of CFTR mRNA (PMID 31301536)
- [Vehicle Emissions results in increased abundance of Particulate Matter] which results in decreased expression of CFTR protein (PMID 31301536)
- [lipopolysaccharide, E coli O55-B5 co-treated with Particulate Matter] results in increased expression of CH25H mRNA (PMID 15522845)
- [Air Pollutants results in increased abundance of Particulate Matter] which results in increased expression of CHAC1 mRNA (PMID 34356074, 36008994)
- [Vehicle Emissions results in increased abundance of Particulate Matter] which results in decreased expression of CHAT mRNA (PMID 34429070)
- [Air Pollutants results in increased abundance of Particulate Matter] which results in increased expression of CHCHD1 mRNA (PMID 32579111)
- [Air Pollutants results in increased abundance of Particulate Matter] which results in increased expression of CHCHD2 mRNA (PMID 32579111)
- [Particulate Matter results in increased abundance of Nitrates] which results in increased expression of CHCHD2 mRNA (PMID 35964746)
- [Particulate Matter results in increased abundance of Nitrates] which results in increased expression of CHD2 mRNA (PMID 35964746)
- [Air Pollutants results in increased abundance of Particulate Matter] which results in increased expression of CHD4 mRNA (PMID 32579111)
- [Particulate Matter results in increased abundance of Nitrates] which results in increased expression of CHD4 mRNA (PMID 35964746)
- [Air Pollutants results in increased abundance of Particulate Matter] which results in increased expression of CHD5 mRNA (PMID 32579111)
- [Particulate Matter results in increased abundance of Nitrates] which results in increased expression of CHD8 mRNA (PMID 35964746)
- [Air Pollutants results in increased abundance of Particulate Matter] which results in decreased expression of CHEK2 mRNA (PMID 36008994)
- [Particulate Matter results in increased abundance of Nitrates] which results in increased expression of CHERP mRNA (PMID 35964746)
- [Air Pollutants results in increased abundance of Particulate Matter] which results in increased expression of CHGA mRNA (PMID 32579111)
- [[Air Pollutants results in increased abundance of Particulate Matter] which co-treated with Ovalbumin] results in increased expression of CHI3L1 mRNA (PMID 32846909)
- [Air Pollutants results in increased abundance of Particulate Matter] which results in increased expression of CHI3L1 mRNA (PMID 32846909)
- [Vehicle Emissions results in increased abundance of Particulate Matter] which results in decreased expression of CHI3L3 mRNA (PMID 31568751)
- [Air Pollutants results in increased abundance of Particulate Matter] which results in increased expression of CHIT1 mRNA (PMID 32846909)
- [Air Pollutants results in increased abundance of Particulate Matter] which results in decreased expression of CHL1 mRNA (PMID 34356074)
- [Air Pollutants results in increased abundance of Particulate Matter] which results in increased expression of CHML mRNA (PMID 39002939)
- [Particulate Matter results in increased abundance of Nitrates] which results in increased expression of CHMP1A mRNA (PMID 35964746)
- [Particulate Matter results in increased abundance of Nitrates] which results in increased expression of CHMP2B mRNA (PMID 35964746)
- [Air Pollutants results in increased abundance of Particulate Matter] which results in increased expression of CHMP3 mRNA (PMID 32579111)
- [Particulate Matter results in increased abundance of Nitrates] which results in increased expression of CHMP7 mRNA (PMID 35964746)
- [Vehicle Emissions results in increased abundance of Particulate Matter] which results in increased expression of CHODL mRNA (PMID 34429070)
- [Particulate Matter results in increased abundance of Nitrates] which results in increased expression of CHORDC1 mRNA (PMID 35964746)
- [Air Pollutants results in increased abundance of Particulate Matter] which results in increased expression of CHRM1 mRNA (PMID 32579111)
- [Air Pollutants results in increased abundance of Particulate Matter] which results in increased expression of CHRNA1 mRNA (PMID 32780721)
- [Air Pollutants results in increased abundance of Particulate Matter] which results in decreased expression of CHRNB1 mRNA (PMID 29883952)
- [Air Pollutants results in increased abundance of Particulate Matter] which results in increased expression of CHRNB1 mRNA (PMID 32780721)
- [Air Pollutants results in increased abundance of Particulate Matter] which results in increased expression of CHST1 mRNA (PMID 32579111, 34356074)
- [Air Pollutants results in increased abundance of Particulate Matter] which results in increased expression of CHST12 mRNA (PMID 32579111)
- [Particulate Matter results in increased abundance of Nitrates] which results in increased expression of CHST12 mRNA (PMID 35964746)
- [Particulate Matter results in increased abundance of Nitrates] which results in increased expression of CHST3 mRNA (PMID 35964746)
- [Air Pollutants results in increased abundance of Particulate Matter] which results in decreased expression of CHST5 mRNA (PMID 39002939)
- [Air Pollutants results in increased abundance of Particulate Matter] which results in increased expression of CHUK mRNA (PMID 20932730)
- [Air Pollutants results in increased abundance of Particulate Matter] which results in increased expression of CHURC1 mRNA (PMID 32579111)
- [Particulate Matter results in increased abundance of Nitrates] which results in increased expression of CIAO1 mRNA (PMID 35964746)
- [Air Pollutants results in increased abundance of Particulate Matter] which results in increased expression of CIAO2A mRNA (PMID 32579111)
- [Particulate Matter results in increased abundance of Nitrates] which results in increased expression of CIAO2A mRNA (PMID 35964746)
- [Particulate Matter results in increased abundance of Nitrates] which results in increased expression of CIAO2B mRNA (PMID 35964746)
- [Air Pollutants results in increased abundance of Particulate Matter] which results in increased expression of CIART mRNA (PMID 33241196)
- [Particulate Matter results in increased abundance of Nitrates] which results in increased expression of CIB1 mRNA (PMID 35964746)
- [Air Pollutants results in increased abundance of Particulate Matter] which results in increased expression of CIC mRNA (PMID 32579111)
- [nickel sulfate co-treated with Particulate Matter] results in decreased expression of CIDEA mRNA (PMID 23126276)
- [Particulate Matter results in increased abundance of Nitrates] which results in increased expression of CIITA mRNA (PMID 35964746)
- [Particulate Matter results in increased abundance of Nitrates] which results in increased expression of CINP mRNA (PMID 35964746)
- [Air Pollutants results in increased abundance of Particulate Matter] which results in decreased expression of CIP2A mRNA (PMID 36008994)
- [Air Pollutants results in increased abundance of Particulate Matter] which results in increased expression of CIRBP mRNA (PMID 29883952)
- [Particulate Matter results in increased abundance of Nitrates] which results in increased expression of CISD1 mRNA (PMID 35964746)
- [Particulate Matter results in increased abundance of Nitrates] which results in increased expression of CISD3 mRNA (PMID 35964746)
- [Air Pollutants results in increased abundance of Particulate Matter] which results in increased expression of CISH mRNA (PMID 36008994)
- [Air Pollutants results in increased abundance of Particulate Matter] which results in decreased expression of CIT mRNA (PMID 36008994)
- [Air Pollutants results in increased abundance of Particulate Matter] which results in increased expression of CIT mRNA (PMID 32579111)
- [Air Pollutants results in increased abundance of Particulate Matter] which results in increased expression of CITED4 mRNA (PMID 32579111)
- [Air Pollutants results in increased abundance of Particulate Matter] which results in increased expression of CIZ1 mRNA (PMID 32579111)
- [Air Pollutants results in increased abundance of Particulate Matter] which results in decreased expression of CKAP2 mRNA (PMID 36008994)
- [Air Pollutants results in increased abundance of Particulate Matter] which results in increased expression of CKAP2 mRNA (PMID 34356074)
- [Air Pollutants results in increased abundance of Particulate Matter] which results in decreased expression of CKAP2L mRNA (PMID 36008994)
- [Particulate Matter results in increased abundance of Nitrates] which results in increased expression of CKB mRNA (PMID 35964746)
- [Air Pollutants results in increased abundance of Particulate Matter] which results in increased expression of CKM mRNA (PMID 32780721)
- [Air Pollutants results in increased abundance of Particulate Matter] which results in decreased expression of CKMT1 mRNA (PMID 29883952)
- [Air Pollutants results in increased abundance of Particulate Matter] which results in increased expression of CKMT2 mRNA (PMID 32780721)
- [Air Pollutants results in increased abundance of Particulate Matter] which results in decreased expression of CKS2 mRNA (PMID 36008994)
- [Air Pollutants results in increased abundance of Particulate Matter] which results in increased expression of CLASP1 mRNA (PMID 32579111)
- [[Air Pollutants results in increased abundance of Particulate Matter] which co-treated with Ovalbumin] results in increased expression of CLCA1 mRNA (PMID 36068749)
- [Air Pollutants results in increased abundance of Particulate Matter] which results in increased expression of CLCA1 mRNA (PMID 29621558)
- [Vehicle Emissions results in increased abundance of Particulate Matter] which affects the expression of CLCA2 mRNA (PMID 36293318)
- [Air Pollutants results in increased abundance of Particulate Matter] which results in increased expression of CLCA3A2 mRNA (PMID 32846909)
- [Air Pollutants results in increased abundance of Particulate Matter] which results in increased expression of CLCA4A mRNA (PMID 29883952)
- [Air Pollutants results in increased abundance of Particulate Matter] which results in increased expression of CLCN6 mRNA (PMID 32579111)
- [Air Pollutants results in increased abundance of Particulate Matter] which results in increased expression of CLDN1 mRNA (PMID 39002939)
- [Air Pollutants results in increased abundance of Particulate Matter] which results in increased expression of CLDN11 mRNA (PMID 39180775)
- [Air Pollutants results in increased abundance of Particulate Matter] which results in decreased expression of CLDN12 protein (PMID 32569800)
- [Air Pollutants results in increased abundance of Particulate Matter] which results in decreased expression of CLDN15 protein (PMID 32569800)
- [Air Pollutants results in increased abundance of Particulate Matter] which results in decreased expression of CLDN2 protein (PMID 32569800)
- [Air Pollutants results in increased abundance of Particulate Matter] which results in decreased expression of CLDN20 mRNA (PMID 32579111)
- [Air Pollutants results in increased abundance of Particulate Matter] which results in decreased expression of CLDN3 protein (PMID 32569800)
- [Air Pollutants results in increased abundance of Particulate Matter] which results in increased expression of CLDN34A mRNA (PMID 29883952)
- [Vehicle Emissions results in increased abundance of Particulate Matter] which affects the expression of CLDN34-PS mRNA (PMID 36293318)
- [Air Pollutants results in increased abundance of Particulate Matter] which results in decreased expression of CLDN5 protein (PMID 32569800)
- [Air Pollutants results in increased abundance of Particulate Matter] which results in increased expression of CLDN5 mRNA (PMID 29883952)
- [Air Pollutants results in increased abundance of Particulate Matter] which results in decreased expression of CLDN8 protein (PMID 32569800)
- [Air Pollutants results in increased abundance of Particulate Matter] which results in decreased expression of CLEC12A mRNA (PMID 36008994)
- [Air Pollutants results in increased abundance of Particulate Matter] which results in increased expression of CLEC14A mRNA (PMID 29883952)
- [Air Pollutants results in increased abundance of Particulate Matter] which results in increased expression of CLEC1A mRNA (PMID 29883952)
- [Particulate Matter results in increased abundance of Nitrates] which results in increased expression of CLEC1B mRNA (PMID 35964746)
- [Air Pollutants results in increased abundance of Particulate Matter] which results in increased expression of CLEC2D mRNA (PMID 36008994, 39002939)
- [Particulate Matter results in increased abundance of Nitrates] which results in increased expression of CLEC2D mRNA (PMID 35964746)
